Gstp2 (MGI:MGI:95864)
Organism: Mus musculus
Type: Gene Ontology causal activity model

Annotated activities:
- Gstp2 has glutathione transferase activity [direct assay: PMID 7982937]
- Gstp2 acts causally upstream of or within glutathione metabolic process [direct assay: PMID 7982937]